4-O-[(2R)-glycerophospho]2-N-acetyl-beta-D-mannosaminyl-(1->4)-N-acetyl-alpha-D-glucosaminyl-diphospho-ditrans,octacis-undecaprenol (cpd31664) in ModelSEED biochemistry

formula C77H128N2O27P4, charge -4, mass 1637.75; SMILES CC(=O)N[C@@H]1[C@H](OC2[C@@H](CO)O[C@H](OP(=O)([O-])OP(=O)([O-])OC/C=C(/C)CC/C=C(/C)CC/C=C(/C)CC/C=C(/C)CC/C=C(/C)CC/C=C(/C)CC/C=C(/C)CC/C=C(/C)CC/C=C(\C)CC/C=C(\C)CCC=C(C)C)[C@H](NC(C)=O)[C@H]2O)O[C@H](CO)[C@@H](OP(=O)([O-])OC[C@H](O)COP(=O)([O-])OC[C@H](O)CO)[C@@H]1O; InChIKey XTZSKDGCELJMAX-CTJYHYJHSA-J

Synonyms: Gro-P-Gro-P-ManNAc-GlcNAc-PP-undecaprenol

MetaCyc CPD-19301

Formed in:
- CDPglycerol + prenyl-P-P-GlcNAc-ManNAc-P-Gro <=> CMP + H+ + 4-O-[(2R)-glycerophospho]2-N-acetyl-beta-D-mannosaminyl-(1->4)-N-acetyl-alpha-D-glucosaminyl-diphospho-ditrans,octacis-undecaprenol (rxn47269, EC 2.7.8.45)
Consumed in:
- CDP-ribitol + 4-O-[(2R)-glycerophospho]2-N-acetyl-beta-D-mannosaminyl-(1->4)-N-acetyl-alpha-D-glucosaminyl-diphospho-ditrans,octacis-undecaprenol <=> CMP + H+ + CPD-19303 (rxn40523, EC 2.7.8.14)
- CDP-ribitol + 4-O-[(2R)-glycerophospho]2-N-acetyl-beta-D-mannosaminyl-(1->4)-N-acetyl-alpha-D-glucosaminyl-diphospho-ditrans,octacis-undecaprenol <=> CMP + H+ + 4-O-(D-ribitylphospho)-di[(2R)-1-glycerophospho]-N-acetyl-beta-D-mannosaminyl-(1->4)-N-acetyl-alpha-D-glucosaminyl-diphospho-ditrans,octacis-undecaprenol (rxn45057)